Possible Homo sapiens genes, matched automatically to the figure's text: EGF, IL6, IL6R, EGFR, JAK2, SRC, STAT3, PIAS3, CPA1

Caption: STAT3 signaling pathway and inhibition approaches. Upon binding of a cytokine or growth factor to its appropriate receptor, JAK kinases are phosphorylated and activated, leading to phosphorylation of an intracellular receptor tyrosine residue. Free STAT3 proteins are recruited to receptor and dock to the phosphotyrosine residue of the receptor, where they are phosphorylated before dissociating from the receptor. Phosphorylated STAT3 proteins dimerize and undergo nuclear translocation, where they regulate target gene expression. Physiological regulation is achieved by suppressor of cytokine signaling (SOCS) and protein inhibitor of activated STAT3 (PIAS3), which block JAK kinase activity and DNA binding, respectively. Protein tyrosine phosphatase (PTPs) catalyze the dissociation of activated STAT3 dimers via dephosphorylation. Targets of pharmacological inhibition of STAT3 signaling at the levels of the receptor, kinase, STAT3 protein, and Stat3 mRNA are shown. Drugs labeled in green have specifically been evaluated in the treatment of kidney disease.
Paper: Targeting STAT3 signaling in kidney disease. Jesse Pace, et al. Am J Physiol Renal Physiol. 2019 Jun 1;316(6):F1151-F1161. PMC6620596, F2
Pathway figure: STAT3 signaling pathway and inhibition approaches
